Regulon: Rv1719 regulon
Species: Mycobacterium tuberculosis H37Rv
Database: CoryneRegNet 7
Regulator gene: transcriptional regulator

Repressed targets (4):
Operon starting at Rv0427c
  - def (Rv0429c), polypeptide deformylase: site CCGCATCGTGGGCGATC, experimental (Minch et al. 2015), PMID 25581030
- Rv3067, hypothetical protein: site CACCGTGGGCCAC, experimental (Minch et al. 2015), PMID 25581030
Operon starting at Rv3302c
  - lpdA (Rv3303c), NAD(P)H quinone reductase LpdA: site AGCGTGGGCGAG, experimental (Minch et al. 2015), PMID 25581030
- Rv3725, oxidoreductase: site GCTGACGCGGGCC and GCTGACGCGGGCC, experimental (Minch et al. 2015), PMID 25581030
